Text mining of the figure suggests these Homo sapiens genes: MYD88, TRAF6, IRAK4

Caption: Stimulation of a particular TLR by DAMPs and activation of the IL-1 pathway via stimulation of IL-1R. This results in activation of NF- κB, and leads to synthesis of pro-inflammatory cytokines released into the periprosthetic environment. IL-1α and IL-1β are synthesized as precursor proteins available for their biological action after enzymatic modification. This schema is an example of how the translation of an initial signal (either bacterial, tissue or wear debris origin) into protein synthesis could occur (redrawn according to O’Shea et al., 2019 []). DAMP, danger-associated molecular pattern; IκB, inhibitor of κ B; IKK, IκB kinase; IL-1R, interleukin-1 receptor; IRAK, interleukin-1 receptor associated kinase; MyD88, myeloid differentiation primary response 88; NF-κB, nuclear factor κB; TLR, toll-like receptor; TRAF6, tumor necrosis factor receptor-associated factor 6.
Paper: Periprosthetic Osteolysis: Mechanisms, Prevention and Treatment. Stuart B. Goodman, et al. J Clin Med. 2019 Dec;8(12):2091. PMC6947309, Figure 1
Pathway figure: Stimulation of a particular TLR by DAMPs and activation of the IL-1 pathway via stimulation of IL-1R
